Candidate Homo sapiens genes, from OCR of the figure and alias matching: NRAS, BRAF, MAP2K1, ARAF, HRAS, MAPK3, RAF1, KRAS, MAPK1, MAP2K2

Caption: Mechanism of action of dabrafenib and trametinib: binding of BRAF and MEK inhibitors generates a blockade point in MAPK pathway at two different levels, inhibiting oncogenic downstream signaling and causing cell cycle arrest.MAPK: mitogen-activated protein kinase.
Paper: Dabrafenib in combination with trametinib in the treatment of patients with BRAF V600-positive advanced or metastatic non-small cell lung cancer: clinical evidence and experience. Arjun Khunger, et al. Ther Adv Respir Dis. 2018 Jan-Dec;12:1753466618767611. PMC5941661, F1
Pathway figure: Dabrafenib and trametinib acting on the MAPK pathway
